Target: NIBAN1
Organism: Homo sapiens
Identifier: Q9BZQ8
Protein name: Protein Niban 1

Regulation collected from pathway and interaction resources:
AKT1 (RAC-alpha serine/threonine-protein kinase) acts on NIBAN1 [HPRD, PhosphoSite, SIGNOR, iPTMnet, phosphoELM; PMID 22510990]
MYC (Myc proto-oncogene protein) inhibits NIBAN1 [SPIKE; PMID 17093053]
FOXP3 (Forkhead box protein P3) regulates transcription of NIBAN1 [HTRIdb; PMID 20554955]
Phosphorylation at Ser602 by AKT1 [HPRD, PhosphoSite, SIGNOR, phosphoELM; PMID 22510990]
Binding partners, no direction known: FHL2 [HuRI, IntAct; PMID 25416956, 32296183]

Intercellular roles and location: intracellular